FSF1 (SGD:S000005797)
GO-CAM causal activity model. Organism: Saccharomyces cerevisiae S288C.

Other statements:
- FSF1 (located in mitochondrion) [high throughput direct assay: PMID 14562095]